Signaling by ERBB2 in Cancer (SBML model, repository LucaSforza/sbml2sim) (part 2 of 4)

Organism: Homo sapiens
Publication: PMID 18978815, PMID 27903463, PMID 21638049, PMID 22046346, PMID 23220880, PMID 23843458, PMID 25853726, PMID 26375550, PMID 28274957, PMID 30314968, PMID 22908275, PMID 30449325, PMID 31292270, PMID 23948973, PMID 29967253
Annotated as: Reactome R-HSA-1227990

Gene amplification of the ERBB2 (HER2) oncogene is observed across various different cancer types. In addition to HER2 gene amplification, sequencing of tumour samples have revealed HER2 mutations, which fall within three major regions: the extracellular domain (ECD), transmembrane domain/ juxtamembrane domain (TMD/JMD) and kinase domain (KD). Based on the functional studies of their catalytic activity, signaling and drug sensitivity, as well as their time of occurence with respect to treatment, these mutation can be classified as primary mutations, that can be activating or silent, and may confer drug resistance, and secondary mutations, associated with development of drug resistance upon initial response to targeted therapy.Overexpression of ERBB2 (HER2) protein, usually as a consequence of ERBB2 gene amplification, leads to formation of constitutively active, growth factor independent, ERBB2 homodimers, which are sensitive to the therapeutic antibody trastuzumab (herceptin) (Pickl and Ries 2009).Co-overexpression of ERBB2 and its dimerization partner ERBB3 leads to formation of both ERBB2 homodimers and ERRB2:ERBB3 heterodimers and is associated with chemotherapy resistance and reduced relapse-free and overall survival (Spears et al. 2012).Mutations in the kinase domain (KD) of ERBB2 result in constitutive activation of ERBB2 signaling, facilitate heterodimerization of ERBB2 with other EGFR family members and increase the signaling intensity (Kancha et al. 2011). Functionally studied ERBB2 KD mutants include ERBB2 L755S, ERBB2 L755P, ERBB2 I767M, ERBB2 D769H, ERBB2 V777L, ERBB2 G778_P780dup, ERBB2 T798I, ERBB2 T798M, ERBB2 V842I, ERBB2 T862A, ERBB2 L869R, ERBB2 H878Y and ERBB2 R896C (Kancha et al. 2011, Bose et al. 2013, Collier et al. 2013, Hu, Wan et al. 2015; Hu, Hu et al. 2015, Hanker et al. 2017, Croessmann et al. 2019).Sensitivity to tyrosine kinase inhibitors (TKIs) and the therapeutic antibody trastuzumab (herceptin) differs between different ERBB2 KD mutants (Bose et al. 2013, Rexer et al. 2013, Nagano et al. 2018).ERBB2 extracellular domain (ECD) mutants harbor missense mutations that lead to substitutions of amino acid residues in the heterodimerization arm contact surface, involved in formation of ERBB2 heterodimers (Greulich et al. 2012).Recurrent missense mutations in regions encoding the transmembrane domain (TMD) and the juxtamembrane domain (JMD) are frequently reported in cancer. TMD and JMD mutations can activate ERBB2 signaling by improving the active dimer interface or by stabilizing the active conformation (Ou et al. 2017, Pahuja et al. 2018).ERBB2 TMD/JMD mutants differ in their sensitivity to the therapeutic antibody pertuzumab, which blocks ligand-driven heterodimerization of ERBB2 (Pahuja et al. 2018).

- p-4Y-PLCG1 [plasma membrane] [plasma membrane]: symbol species_167679; UniProt P19174 PLCG1; Reactome R-HSA-167679; Reactome R-MMU-167679; Reactome R-RNO-167679; Reactome R-CFA-167679; Reactome R-BTA-167679; Reactome R-SSC-167679; Reactome R-DRE-167679. Derived from a Reactome EntityWithAccessionedSequence. This is a protein
- p-6Y-ERBB2 TMD/JMD mutants:Ligand-Activated p-EGFR,p-ERBB3,(p-ERBB4):p-SHC1 [plasma membrane] [plasma membrane]: symbol species_9665882; Reactome R-HSA-9665882; UniProt P35070 BTC; UniProt P00533 EGFR; UniProt P21860 ERBB3; UniProt O14944 EREG; UniProt O14511 NRG2; UniProt Q8WWG1 NRG4; UniProt Q15303 ERBB4. Derived from a Reactome Complex. Here is Reactomes nested structure for this complex: (2xP35070, P00533, P21860, 2xO14944, 3xO14511, 2xQ8WWG1, Q15303, 2xQ99075, P01133, Q15303, 2xP56975, Q02297, Q15303, P29353, 2xP04626, 3xQ02297). Reactome uses a nested structure for complexes, which cannot be fully represented in SBML Level 3 Version 1 core
- PLCG1 [cytosol] [cytosol]: symbol species_202320; UniProt P19174 PLCG1; Reactome R-HSA-202320; Reactome R-MMU-202320; Reactome R-RNO-202320; Reactome R-CFA-202320; Reactome R-BTA-202320; Reactome R-SSC-202320; Reactome R-DRE-202320. Derived from a Reactome EntityWithAccessionedSequence. This is a protein
- ERBB2 KD mutants (TKI sensitive):ERBIN:HSP90:CDC37 [plasma membrane] [plasma membrane]: symbol species_9665141; Reactome R-HSA-9665141; UniProt Q16543 CDC37; UniProt P04626 ERBB2; UniProt Q96RT1 ERBIN; UniProt P07900 HSP90AA1. Derived from a Reactome Complex. Here is Reactomes nested structure for this complex: (2xQ16543, 67xP04626, Q96RT1, 2xP07900). Reactome uses a nested structure for complexes, which cannot be fully represented in SBML Level 3 Version 1 core
- CDC37 [cytosol] [cytosol]: symbol species_1225828; Reactome R-HSA-1225828; UniProt Q16543 CDC37; Reactome R-MMU-1225828; Reactome R-RNO-1225828; Reactome R-CFA-1225828; Reactome R-BTA-1225828; Reactome R-SSC-1225828; Reactome R-DRE-1225828. Derived from a Reactome Complex. Here is Reactomes nested structure for this complex: (2xQ16543). Reactome uses a nested structure for complexes, which cannot be fully represented in SBML Level 3 Version 1 core
- ERBB2 KD mutants:TKIs:ERBIN:HSP90:CDC37 [plasma membrane] [plasma membrane]: symbol species_9665144; Reactome R-HSA-9665144; UniProt Q16543 CDC37; UniProt P04626 ERBB2; UniProt Q96RT1 ERBIN; UniProt P07900 HSP90AA1. Derived from a Reactome Complex. Here is Reactomes nested structure for this complex: (7643, 2xQ16543, 5692, 7717, 11580, 5667, 5675, 7944, 4941, 67xP04626, 5686, Q96RT1, 2xP07900, 7719, 7883). Reactome uses a nested structure for complexes, which cannot be fully represented in SBML Level 3 Version 1 core
- Phosphorylated heterodimers of ERBB2 KD mutants:p-Y349,Y350-SHC1 [plasma membrane] [plasma membrane]: symbol species_9664975; Reactome R-HSA-9664975; UniProt P35070 BTC; UniProt P00533 EGFR; UniProt P21860 ERBB3; UniProt O14944 EREG; UniProt O14511 NRG2; UniProt Q8WWG1 NRG4; UniProt Q15303 ERBB4. Derived from a Reactome Complex. Here is Reactomes nested structure for this complex: (6xP35070, 3xP00533, 3xP21860, 6xO14944, 9xO14511, 6xQ8WWG1, 3xQ15303, 6xQ99075, 3xP01133, 3xQ15303, 6xP56975, 3xQ02297, 3xQ15303, P29353, 30xP04626, 9xQ02297). Reactome uses a nested structure for complexes, which cannot be fully represented in SBML Level 3 Version 1 core
- GRB2-1:SOS1 [cytosol] [cytosol]: symbol species_109797; Reactome R-HSA-109797; UniProt Q07889 SOS1; UniProt P62993 GRB2; Reactome R-MMU-109797; Reactome R-RNO-109797; Reactome R-CFA-109797; Reactome R-BTA-109797; Reactome R-SSC-109797. Derived from a Reactome Complex. Here is Reactomes nested structure for this complex: (Q07889, P62993). Reactome uses a nested structure for complexes, which cannot be fully represented in SBML Level 3 Version 1 core
- Osimertinib [cytosol] [cytosol]: symbol species_9649872; Reactome R-ALL-9649872. Derived from a Reactome ChemicalDrug. A drug
- p-6Y-ERBB2 TMD/JMD mutants (RAS):EGF:p-6Y-EGFR [plasma membrane] [plasma membrane]: symbol species_9665917; Reactome R-HSA-9665917; UniProt P00533 EGFR; UniProt P01133 EGF; UniProt P04626 ERBB2. Derived from a Reactome Complex. Here is Reactomes nested structure for this complex: (P00533, P01133, 2xP04626). Reactome uses a nested structure for complexes, which cannot be fully represented in SBML Level 3 Version 1 core
- ERBB2:ERBIN:HSP90:CDC37 [plasma membrane] [plasma membrane]: symbol species_1227970; Reactome R-HSA-1227970; UniProt Q16543 CDC37; UniProt P04626 ERBB2; UniProt Q96RT1 ERBIN; UniProt P07900 HSP90AA1; Reactome R-MMU-1227970; Reactome R-RNO-1227970; Reactome R-CFA-1227970. Derived from a Reactome Complex. Here is Reactomes nested structure for this complex: (2xQ16543, P04626, Q96RT1, 2xP07900). Reactome uses a nested structure for complexes, which cannot be fully represented in SBML Level 3 Version 1 core
- Afatinib [cytosol] [cytosol]: symbol species_1220577; Reactome R-ALL-1220577. Derived from a Reactome ChemicalDrug. A drug
- ERBB2 homodimer [plasma membrane] [plasma membrane]: symbol species_1227936; Reactome R-HSA-1227936; UniProt P04626 ERBB2. Derived from a Reactome Complex. Here is Reactomes nested structure for this complex: (2xP04626). Reactome uses a nested structure for complexes, which cannot be fully represented in SBML Level 3 Version 1 core
- p-6Y-ERBB2 TMD/JMD mutants (RAS):EGF:p-6Y-EGFR:GRB2:SOS1 [plasma membrane] [plasma membrane]: symbol species_9665916; Reactome R-HSA-9665916; UniProt P00533 EGFR; UniProt Q07889 SOS1; UniProt P01133 EGF; UniProt P04626 ERBB2; UniProt P62993 GRB2. Derived from a Reactome Complex. Here is Reactomes nested structure for this complex: (P00533, Q07889, P01133, 2xP04626, P62993). Reactome uses a nested structure for complexes, which cannot be fully represented in SBML Level 3 Version 1 core
- p-6Y-ERBB2 ECD mutants:EGF:p-6Y-EGFR:PLCG1 [plasma membrane] [plasma membrane]: symbol species_9665460; Reactome R-HSA-9665460; UniProt P00533 EGFR; UniProt P01133 EGF; UniProt P19174 PLCG1; UniProt P04626 ERBB2. Derived from a Reactome Complex. Here is Reactomes nested structure for this complex: (P00533, P01133, P19174, 4xP04626). Reactome uses a nested structure for complexes, which cannot be fully represented in SBML Level 3 Version 1 core
- ERBB2 TMD/JMD mutants:Ligand-Activated EGFR,ERBB3,(ERBB4) [plasma membrane] [plasma membrane]: symbol species_9665867; Reactome R-HSA-9665867; UniProt P35070 BTC; UniProt P00533 EGFR; UniProt P21860 ERBB3; UniProt O14944 EREG; UniProt O14511 NRG2; UniProt Q8WWG1 NRG4; UniProt Q15303 ERBB4. Derived from a Reactome Complex. Here is Reactomes nested structure for this complex: (2xP35070, P00533, P21860, 2xO14944, 3xO14511, 2xQ8WWG1, Q15303, 2xQ99075, P01133, Q15303, 2xP56975, Q02297, Q15303, 9xP04626, 3xQ02297). Reactome uses a nested structure for complexes, which cannot be fully represented in SBML Level 3 Version 1 core
- ERBB2 ECD mutants:ERBIN:HSP90:CDC37:TKIs [plasma membrane] [plasma membrane]: symbol species_9665467; Reactome R-HSA-9665467; UniProt Q16543 CDC37; UniProt P04626 ERBB2; UniProt Q96RT1 ERBIN; UniProt P07900 HSP90AA1. Derived from a Reactome Complex. Here is Reactomes nested structure for this complex: (5667, 2xQ16543, 4xP04626, 5692, Q96RT1, 5686, 2xP07900). Reactome uses a nested structure for complexes, which cannot be fully represented in SBML Level 3 Version 1 core
- p-6Y-ERBB2 KD mutants:EGF:p-6Y-EGFR:GRB2:SOS1 [plasma membrane] [plasma membrane]: symbol species_9664996; Reactome R-HSA-9664996; UniProt P00533 EGFR; UniProt Q07889 SOS1; UniProt P01133 EGF; UniProt P04626 ERBB2; UniProt P62993 GRB2. Derived from a Reactome Complex. Here is Reactomes nested structure for this complex: (P00533, Q07889, P01133, 24xP04626, P62993). Reactome uses a nested structure for complexes, which cannot be fully represented in SBML Level 3 Version 1 core
- p-6Y-ERBB2 TMD/JMD mutants:Ligand-Activated p-EGFR,p-ERBB3,(p-ERBB4):p-SHC1:GRB2:SOS1 [plasma membrane] [plasma membrane]: symbol species_9665869; Reactome R-HSA-9665869; UniProt P35070 BTC; UniProt P00533 EGFR; UniProt Q07889 SOS1; UniProt P21860 ERBB3; UniProt O14944 EREG; UniProt O14511 NRG2; UniProt Q8WWG1 NRG4. Derived from a Reactome Complex. Here is Reactomes nested structure for this complex: (2xP35070, P00533, Q07889, P21860, 2xO14944, 3xO14511, 2xQ8WWG1, Q15303, P62993, 2xQ99075, P01133, Q15303, 2xP56975, Q02297, Q15303, P29353, 2xP04626, 3xQ02297). Reactome uses a nested structure for complexes, which cannot be fully represented in SBML Level 3 Version 1 core
- ERBB2 KD mutants (osimertinib resistant):ERBIN:HSP90:CDC37 [plasma membrane] [plasma membrane]: symbol species_9665283; Reactome R-HSA-9665283; UniProt Q16543 CDC37; UniProt P04626 ERBB2; UniProt Q96RT1 ERBIN; UniProt P07900 HSP90AA1. Derived from a Reactome Complex. Here is Reactomes nested structure for this complex: (2xQ16543, 3xP04626, Q96RT1, 2xP07900). Reactome uses a nested structure for complexes, which cannot be fully represented in SBML Level 3 Version 1 core
- HSP90 [cytosol] [cytosol]: symbol species_1221657; Reactome R-HSA-1221657; UniProt P07900 HSP90AA1; Reactome R-MMU-1221657; Reactome R-RNO-1221657; Reactome R-CFA-1221657; Reactome R-BTA-1221657; Reactome R-SSC-1221657; Reactome R-DRE-1221657. Derived from a Reactome Complex. Here is Reactomes nested structure for this complex: (2xP07900). Reactome uses a nested structure for complexes, which cannot be fully represented in SBML Level 3 Version 1 core
- p-ERBB2 homodimer:p-Y349,Y350-SHC1 [plasma membrane] [plasma membrane]: symbol species_9634399; Reactome R-HSA-9634399; UniProt P29353 SHC1; UniProt P04626 ERBB2. Derived from a Reactome Complex. Here is Reactomes nested structure for this complex: (P29353, 2xP04626). Reactome uses a nested structure for complexes, which cannot be fully represented in SBML Level 3 Version 1 core
- afatinib, neratinib, lapatinib [cytosol] [cytosol]: symbol species_1237431; Reactome R-HSA-1237431. Derived from a Reactome DefinedSet. This is a list of alternative entities, any of which can perform the given function
- p-6Y-ERBB2 KD mutants:EGF:p-6Y-EGFR [plasma membrane] [plasma membrane]: symbol species_9665001; Reactome R-HSA-9665001; UniProt P00533 EGFR; UniProt P01133 EGF; UniProt P04626 ERBB2. Derived from a Reactome Complex. Here is Reactomes nested structure for this complex: (P00533, P01133, 24xP04626). Reactome uses a nested structure for complexes, which cannot be fully represented in SBML Level 3 Version 1 core
- p-6Y-ERBB2 TMD/JMD mutants (RAS):Ligand-Activated p-EGFR,p-ERBB3,(p-ERBB4) [plasma membrane] [plasma membrane]: symbol species_9665910; Reactome R-HSA-9665910; UniProt P35070 BTC; UniProt P00533 EGFR; UniProt P21860 ERBB3; UniProt O14944 EREG; UniProt O14511 NRG2; UniProt Q8WWG1 NRG4; UniProt Q15303 ERBB4. Derived from a Reactome Complex. Here is Reactomes nested structure for this complex: (2xP35070, P00533, P21860, 2xO14944, 3xO14511, 2xQ8WWG1, Q15303, 2xQ99075, P01133, Q15303, 2xP56975, Q02297, Q15303, 2xP04626, 3xQ02297). Reactome uses a nested structure for complexes, which cannot be fully represented in SBML Level 3 Version 1 core
- ERBB2:trastuzumab:ERBIN:HSP90:CDC37 [plasma membrane] [plasma membrane]: symbol species_9652349; Reactome R-HSA-9652349; UniProt Q16543 CDC37; UniProt P04626 ERBB2; UniProt Q96RT1 ERBIN; UniProt P07900 HSP90AA1; Reactome R-MMU-9652349; Reactome R-RNO-9652349; Reactome R-CFA-9652349. Derived from a Reactome Complex. Here is Reactomes nested structure for this complex: (5082, 2xQ16543, P04626, Q96RT1, 2xP07900). Reactome uses a nested structure for complexes, which cannot be fully represented in SBML Level 3 Version 1 core
- p-6Y-ERBB2 R678Q:EGF:p-6Y-EGFR:PLCG1 [plasma membrane] [plasma membrane]: symbol species_9665924; Reactome R-HSA-9665924; UniProt P00533 EGFR; UniProt P01133 EGF; UniProt P19174 PLCG1; UniProt P04626 ERBB2. Derived from a Reactome Complex. Here is Reactomes nested structure for this complex: (P00533, P01133, P19174, P04626). Reactome uses a nested structure for complexes, which cannot be fully represented in SBML Level 3 Version 1 core
- TKIs (ERBB2) [cytosol] [cytosol]: symbol species_9665127; Reactome R-ALL-9665127. Derived from a Reactome DefinedSet. This is a list of alternative entities, any of which can perform the given function
- EGF:EGFR [plasma membrane] [plasma membrane]: symbol species_179847; Reactome R-HSA-179847; UniProt P00533 EGFR; UniProt P01133 EGF; Reactome R-MMU-179847; Reactome R-RNO-179847; Reactome R-CFA-179847; Reactome R-SSC-179847; Reactome R-XTR-179847. Derived from a Reactome Complex. Here is Reactomes nested structure for this complex: (P00533, P01133). Reactome uses a nested structure for complexes, which cannot be fully represented in SBML Level 3 Version 1 core
- ERBB2 R678Q:pertuzumab:ERBIN:HSP90:CDC37 [plasma membrane] [plasma membrane]: symbol species_9665967; Reactome R-HSA-9665967; UniProt Q16543 CDC37; UniProt P04626 ERBB2; UniProt Q96RT1 ERBIN; UniProt P07900 HSP90AA1. Derived from a Reactome Complex. Here is Reactomes nested structure for this complex: (2xQ16543, P04626, Q96RT1, 2xP07900, 5046). Reactome uses a nested structure for complexes, which cannot be fully represented in SBML Level 3 Version 1 core
- Phosphorylated heterodimers of ERBB2 KD mutants:p-Y349,Y350-SHC1:GRB2:SOS1 [plasma membrane] [plasma membrane]: symbol species_9664981; Reactome R-HSA-9664981; UniProt P35070 BTC; UniProt P00533 EGFR; UniProt Q07889 SOS1; UniProt P21860 ERBB3; UniProt O14944 EREG; UniProt O14511 NRG2; UniProt Q8WWG1 NRG4. Derived from a Reactome Complex. Here is Reactomes nested structure for this complex: (6xP35070, 3xP00533, Q07889, 3xP21860, 6xO14944, 9xO14511, 6xQ8WWG1, 3xQ15303, P62993, 6xQ99075, 3xP01133, 3xQ15303, 6xP56975, 3xQ02297, 3xQ15303, P29353, 30xP04626, 9xQ02297). Reactome uses a nested structure for complexes, which cannot be fully represented in SBML Level 3 Version 1 core
- p-6Y-ERBB2 KD mutants:EGF:p-6Y-EGFR:GRB2:GAB1 [plasma membrane] [plasma membrane]: symbol species_9664921; Reactome R-HSA-9664921; UniProt P00533 EGFR; UniProt Q13480 GAB1; UniProt P01133 EGF; UniProt P04626 ERBB2; UniProt P62993 GRB2. Derived from a Reactome Complex. Here is Reactomes nested structure for this complex: (P00533, Q13480, P01133, 16xP04626, P62993). Reactome uses a nested structure for complexes, which cannot be fully represented in SBML Level 3 Version 1 core
- ATP [cytosol] [cytosol]: symbol species_113592; CHEBI:30616; Reactome R-ALL-113592. Derived from a Reactome SimpleEntity. This is a small compound
- ERBB2:TKIs:ERBIN:HSP90:CDC37 [plasma membrane] [plasma membrane]: symbol species_9665220; Reactome R-HSA-9665220; UniProt Q16543 CDC37; UniProt P04626 ERBB2; UniProt Q96RT1 ERBIN; UniProt P07900 HSP90AA1; Reactome R-MMU-9665220; Reactome R-RNO-9665220; Reactome R-CFA-9665220. Derived from a Reactome Complex. Here is Reactomes nested structure for this complex: (7643, 5667, 5675, 2xQ16543, 7944, P04626, 5692, 7717, 5686, Q96RT1, 2xP07900, 7883, 11580). Reactome uses a nested structure for complexes, which cannot be fully represented in SBML Level 3 Version 1 core
- p-6Y-ERBB2 ECD mutants:EGF:p-6Y-EGFR:p-Y349,Y350-SHC1 [plasma membrane] [plasma membrane]: symbol species_9665441; Reactome R-HSA-9665441; UniProt P00533 EGFR; UniProt P01133 EGF; UniProt P29353 SHC1; UniProt P04626 ERBB2. Derived from a Reactome Complex. Here is Reactomes nested structure for this complex: (P00533, P01133, P29353, 4xP04626). Reactome uses a nested structure for complexes, which cannot be fully represented in SBML Level 3 Version 1 core
- ERBB2 KD mutants (neratinib resistant):ERBIN:HSP90:CDC37 [plasma membrane] [plasma membrane]: symbol species_9665273; Reactome R-HSA-9665273; UniProt Q16543 CDC37; UniProt P04626 ERBB2; UniProt Q96RT1 ERBIN; UniProt P07900 HSP90AA1. Derived from a Reactome Complex. Here is Reactomes nested structure for this complex: (2xQ16543, 2xP04626, Q96RT1, 2xP07900). Reactome uses a nested structure for complexes, which cannot be fully represented in SBML Level 3 Version 1 core
- p-ERBB2 homodimer [plasma membrane] [plasma membrane]: symbol species_1248686; Reactome R-HSA-1248686; UniProt P04626 ERBB2. Derived from a Reactome Complex. Here is Reactomes nested structure for this complex: (2xP04626). Reactome uses a nested structure for complexes, which cannot be fully represented in SBML Level 3 Version 1 core

Reactions
1. ERBB2 binds TKIs: ERBB2:ERBIN:HSP90:CDC37 [plasma membrane] [plasma membrane] + lapatinib, neratinib, afatinib, AZ5104, tesevatinib, canertinib, sapitinib, CP-724714, AEE78 [cytosol] [cytosol] => ERBB2:TKIs:ERBIN:HSP90:CDC37 [plasma membrane] [plasma membrane]
   Reactome R-HSA-9652264, PMID 12214266, PMID 15374980, PMID 15173008, PMID 18408761, PMID 28274957, PMID 17575237
   ERBB2 can bind to and be inhibited by the following tyrosine kinase inhibitors (TKIs):lapatinib (Xia et al. 2002, Wood et al. 2004)neratinib (Rabindran et al. 2004)afatinib (Li et al. 2008)AZ5104 (Hanker et al. 2017)tesevatinib (Gendreau et al. 2007)canertinib (Nelson and Fry 2001)sapitinib (Hickinson et al. 2010)CP-724714 (Jani et al. 2007)AEE788 (Traxler et al. 2014). Tyrosine kinase inhibitors do not prevent ERBB2 heterodimerization, but intefere with its kinase activity.The following tyrosine kinase inhibitors were shown to be especially effective against overexpressed ERBB2 and to inhibit kinase activity of ERBB2 homodimers:afatinib (Rabindran et al. 2004)neratinib (Rabindran et al. 2004)lapatinib (Rabindran et al. 2004).
2. Phosphorylated heterodimers of ERBB2 ECD mutants and EGFR, in complex with GRB2:GAB1, bind PI3K: p-6Y-ERBB2 ECD mutants:EGF:p-6Y-EGFR:GRB2:GAB1 [plasma membrane] [plasma membrane] + PIK3CA:PIK3R1 [cytosol] [cytosol] => p-6Y-ERBB2 ECD mutants:EGF:p-6Y-EGFR:GRB2:GAB1:PI3K [plasma membrane] [plasma membrane]
   Reactome R-HSA-9665415, DOID:162, PMID 22908275
   ERBB2 G309E and ERBB2 S310F activate PI3K/AKT signaling, demonstrated by activating phosphorylation of AKT1 (Greulich et al. 2012). It is assumed that phosphorylated heterodimers of ERBB2 ECD mutants and EGFR, like the wild type heterodimers of ERBB2 and EGFR, can bind to the GRB2:GAB1 complex, leading to the recruitment of the PI3K complex.
3. ERBB2 ECD mutants heterodimerize with EGFR: EGF:EGFR [plasma membrane] [plasma membrane] + ERBB2 ECD mutants:ERBIN:HSP90:CDC37 [plasma membrane] [plasma membrane] => HSP90 [cytosol] [cytosol] + CDC37 [cytosol] [cytosol] + ERBIN [plasma membrane] [plasma membrane] + ERBB2 ECD mutants:EGF:EGFR [plasma membrane] [plasma membrane]
   Reactome R-HSA-9665388, DOID:162, PMID 22908275, PMID 23220880
   ERBB2 extracellular domain (ECD) mutants harbor missense mutations that lead to substitutions of amino acid residues in the heterodimerization arm contact surface, involved in formation of ERBB2 heterodimers. The functionally studied ERBB2 ECD mutants, ERBB2 G309A (Bose et al. 2013), ERBB2 G309E (Greulich et al. 2012) and ERBB2 S310F (Greulich et al. 2012) seem to preferntially heterodimerize with EGFR. Heterodimerization of ERBB2 G309E involves formation of disulfide bonds (Greulich et al. 2012).
4. Recruitment of GRB2:SOS1 to p-SHC1 in complex with phosphorylated ERBB2 homodimer: p-ERBB2 homodimer:p-Y349,Y350-SHC1 [plasma membrane] [plasma membrane] + GRB2-1:SOS1 [cytosol] [cytosol] => p-ERBB2 homodimer:p-Y349,Y350-SHC1:GRB2:SOS1 [plasma membrane] [plasma membrane]
   Reactome R-HSA-9634402, DOID:162, PMID 18978815
   Both GRB2 and SHC1 are recruited to autophosphorylated ERBB2 homodimers (Pickl and Ries 2009). It is assumed, by analogy to the behavior of normal ERBB2 heterodimers, that GRB2 is recruited to ERBB2 homodimers through SHC1, and that GRB2 is in complex with SOS1.
5. ERBB2 T733I does not bind tesevatinib: Tesevatinib [cytosol] [cytosol] + ERBB2 T733I:ERBIN:HSP90:CDC37 [plasma membrane] [plasma membrane] => (nothing)
   Reactome R-HSA-9665315, DOID:162, PMID 18413839
   The following ERBB2 KD mutants are resistant to tesevatinib (EXEL-7647):ERBB2 T733I (Trowe et al. 2008);
6. PI3K bound to phosphorylated heterodimers of ERBB2 ECD mutants and EGFR converts PIP2 to PIP3: PI(4,5)P2 [plasma membrane] [plasma membrane] + ATP [cytosol] [cytosol] => PI(3,4,5)P3 [plasma membrane] [plasma membrane] + ADP [cytosol] [cytosol]
   catalyst: p-6Y-ERBB2 ECD mutants:EGF:p-6Y-EGFR:GRB2:GAB1:PI3K [plasma membrane] [plasma membrane]
   Reactome R-HSA-9665407, GO:0046934, EC 2.7.1.153, DOID:162, PMID 23220880, PMID 22908275
   ERBB2 G309E and ERBB2 S310F activate PI3K/AKT signaling, demonstrated by activating phosphorylation of AKT1 (Greulich et al. 2012). It is assumed that phosphorylated heterodimers of ERBB2 ECD mutants and EGFR, like the wild type heterodimers of ERBB2 and EGFR, can bind to the GRB2:GAB1 complex, leading to recruitment of the PI3K complex, which results in conversion of PIP2 to PIP3 and activation of the AKT signaling.
7. Heterodimers of ERBB2 ECD mutants and EGFR trans-autophosphorylate: 12 ATP [cytosol] [cytosol] + ERBB2 ECD mutants:EGF:EGFR [plasma membrane] [plasma membrane] => 12 ADP [cytosol] [cytosol] + p-6Y-ERBB2 ECD mutants:EGF:p-6Y-EGFR [plasma membrane] [plasma membrane]
   catalyst: ERBB2 ECD mutants:EGF:EGFR [plasma membrane] [plasma membrane]
   inhibitors: ERBB2 ECD mutants:ERBIN:HSP90:CDC37:TKIs [plasma membrane] [plasma membrane], ERBB2 ECD mutants:ERBIN:HSP90:CDC37:trastuzumab [plasma membrane] [plasma membrane]
   Reactome R-HSA-9665389, GO:0004713, EC 2.7.10.2, DOID:162, PMID 23220880, PMID 22908275
   ERBB2 S310F shows stronger activation of downstream signaling than ERBB2 G309A and ERBB2 G309E, and is hyperphosphorylated on tyrosine residues in the C-tail (Greulich et al. 2012), while the C-tail phosphorylation of ERBB2 G309A (Bose et al. 2013) and ERBB2 G309E (Greulich et al. 2012) is comparable to the wild type ERBB2. Phosphorylation of EGFR was demonstrated in the presence of ERBB2 G309A (Bose et al. 2013). Except for ERBB2 C-tail tyrosine residues Y1221 and Y1222, which were shown to undergo trans-autophosphorylation in ERBB2 G309E, ERBB2 S310F and ERBB2 S310Y (Greulich et al. 2012), phosphorylation of specific tyrosine residues in ERBB2 and EGFR has not been examined and they are assumed to be the same as in the wild type ERBB2 heterodimers with EGFR.
8. Resistant ERBB2 KD mutants do not bind trastuzumab: ERBB2 KD mutants (trastuzumab resistant):ERBIN:HSP90:CDC37 [plasma membrane] [plasma membrane] + trastuzumab [extracellular region] [extracellular region] => (nothing)
   Reactome R-HSA-9665232, DOID:162, PMID 23220880, PMID 29967253, PMID 23948973, PMID 28274957
   The following ERBB2 KD mutants are resistant to the therapeutic antibody trastuzumab (herceptin):ERBB2 L755P (Nagano et al. 2018);ERBB2 L755S (Nagano et al. 2018);ERBB2 I767M (Bose et al. 2013);ERBB2 D769Y (Nagano et al. 2018);ERBB2 V777L (Nagano et al. 2018);ERBB2 G778_P780dup (Bose et al. 2013, Nagano et al. 2018);ERBB2 T798M (Rexer et al. 2013);ERBB2 V842I (Nagano et al. 2018);ERBB2 T862A (Nagano et al. 2018);ERBB2 L869R (Hanker et al. 2017);For ERBB2 R896C, both resistance (Bose et al. 2013) and sensitivity (Nagano et al. 2018) to trastuzumab have been reported.
9. Phosphorylated heterodimers of ERBB2 KD mutants and ERBB3 bind PI3K: PIK3CA:PIK3R1 [cytosol] [cytosol] + p-ERBB2 KD mutants:NRG1/NRG2:p-10Y-ERBB3 [plasma membrane] [plasma membrane] => p-ERBB2 KD mutants:NRG1/NRG2:p-10Y-ERBB3:PI3K [plasma membrane] [plasma membrane]
   Reactome R-HSA-9664646, DOID:162, PMID 22046346, PMID 30301790, PMID 30314968, PMID 25994018, PMID 28274957, PMID 23948973
   Many ERBB3-binding ERBB2 KD mutants were shown to activate PI3K/AKT signaling, as evidenced by activating phosphorylation of AKT in the presence of these ERBB2 KD mutants. Phosphorylated heterodimers of the following ERBB2 KD mutants with ERBB3 are assumed to, like the wild type ERBB2:ERBB3 heterodimer, bind to the PI3K complex:ERBB2 L755S (Kancha et al. 2011, Cocco et al. 2018, Croessmann et al. 2019);ERBB2 L755P (Kancha et al. 2011);ERBB2 I767M (Ng et al. 2015);ERBB2 V777L (Kancha et al. 2011);ERBB2 T798I (Hanker et al. 2017);ERBB2 T798M (Kancha et al. 2011, Rexer et al. 2013);ERBB2 T862A (Kancha et al. 2011);ERBB2 L869R (Hanker et al. 2017);ERBB2 H878Y (Kancha et al. 2011, Hu, Hu et al. 2015, Hu, Wan et al. 2015);ERBB2 Y772_A775dup (Wang et al. 2006);Activation of PI3K/AKT signaling dow